LINC01473 (Homo sapiens): relations recorded in Comparative Toxicogenomics Database

LINC01473 is affected by bisphenol A [PMID 31715268].